Caption: Presumptive PSCA signaling pathway and PSCA-targeted immunotherapy.In the prostate epithelium, PSCA expression is induced by androgen through the binding of androgen-androgen receptor complex to androgen responsive element (ARE) located at the upstream of the gene. Its expression is also up-regulated by cell-cell contact in vitro. It was reported that introduction of human telomerase reverse transcriptase (hTERT) to urothelial cells suppresses PSCA expression. After translation, PSCA is sorted to endoplasmic reticulum, in which it is attached with glycosylphosphatidylinositol (GPI) and transported to the outer surface of the cell membrane where it is anchored to outer lipid layer via fatty-acid chain of the GPI-moiety. As other GPI-anchored proteins, PSCA is believed to be located to a specialized micro-domain, so-called lipid raft, in the cell membrane. PSCA may play multiple roles in cell-death induction, tumor progression, and tumor suppression. However, the ligand of PSCA is not yet identified and the downstream signaling pathway and the physiological function are unknown. PSCA targeted immunotherapy could be a new therapeutic option for hormone therapy-refractory prostate cancer. Possible strategies include direct cytotoxic effects by anti-PSCA antibody or by T cells with T cell receptor genetically fused to anti-PSCA antibody, and induction of tumor specific immunity by dendritic cells loaded with PSCA peptide.
Paper: Prostate stem cell antigen (PSCA): a Jekyll and Hyde molecule?. Norihisa Saeki, et al. Clin Cancer Res. ;16(14):3533-3538. PMC2905486, F1
Pathway figure: Prostate stem cell antigen (PSCA): a Jekyll and Hyde molecule?
